choline alfoscerate (Saccharomyces cerevisiae): relations recorded in KEGG
The pairs below are inferred automatically from reactions and complexes. Any citations are for those, not for the pair itself.

choline alfoscerate is produced from 1-O-acyl-sn-glycero-3-phosphocholine(1+); 2-acyl-sn-glycero-3-phosphocholine(1+).
choline alfoscerate is used to produce choline; sn-glycerol 3-phosphate.